# WASH complex
Type: complex
Organism: Homo sapiens
Identifier: SIGNOR-C258
Members: WASHC1, WASHC5, WASHC4, WASHC3, WASHC2C

Curated causal relations that act on it:
1. HSBP1 (Heat shock factor-binding protein 1) up-regulates the quantity of WASH complex (complex) by relocalization.
  Evidence (PMID 29844016; Homo sapiens, HEK-293 cell): The Trimeric Coiled-Coil HSBP1 Protein Promotes WASH Complex Assembly at Centrosomes
2. WASHC1 (WASH complex subunit 1) is a component of WASH complex (complex).
  Evidence (PMID 23721880): The WASH complex is composed of five proteins: KIAA1033 (also known as SWIP), Strumpellin, FAM21, WASH1 and CCDC53.
3. WASHC2C (WASH complex subunit 2C) is a component of WASH complex (complex).
  Evidence (PMID 23721880): The WASH complex is composed of five proteins: KIAA1033 (also known as SWIP), Strumpellin, FAM21, WASH1 and CCDC53.
4. WASHC3 (WASH complex subunit 3) is a component of WASH complex (complex).
  Evidence (PMID 23721880): The WASH complex is composed of five proteins: KIAA1033 (also known as SWIP), Strumpellin, FAM21, WASH1 and CCDC53.
5. WASHC4 (WASH complex subunit 4) is a component of WASH complex (complex).
  Evidence (PMID 23721880): The WASH complex is composed of five proteins: KIAA1033 (also known as SWIP), Strumpellin, FAM21, WASH1 and CCDC53.
6. WASHC5 (WASH complex subunit 5) is a component of WASH complex (complex).
  Evidence (PMID 23721880): The WASH complex is composed of five proteins: KIAA1033 (also known as SWIP), Strumpellin, FAM21, WASH1 and CCDC53.